# GDAP1
Type: protein
Organism: Homo sapiens
Identifier: Q8TB36
Protein name: Ganglioside-induced differentiation-associated protein 1

Curated causal relations that act on it:
1. YY1 (Transcriptional repressor protein YY1) increases the expression of GDAP1 by transcriptional regulation (indirect).
  Evidence (PMID 19720140; Homo sapiens): Overexpression of YY1 activated the GDAP1 promoter in a reporter gene system as well as increased the level of endogenous mRNA.